GID8 (chromosome 20 open reading frame 11)
Signalling relations curated in SPIKE. Organism: Homo sapiens.

- Interacts with: SLX4 [PMID 19596235]; RNPS1 (Y2H) [PMID 17145710, 17353931]